Regulon: AcrR regulon
Organism: Escherichia coli str. K-12 substr. MG1655
Source: RegPrecise 3
Regulator type: Transcription factor
Regulation mode: repressor
Size: 3 genes in 2 operons
Method: comparative genomics reconstruction; positions are relative to the first gene's start codon
Biological process: Multidrug resistance
Effector: Rhodamine 6G; Ethidium bromide; Proflavin
Regulator family: TetR
Regulator locus tag: b0464
Regulog: AcrR - Enterobacteriales

Regulated operons:
Operon acrA-acrB
  Site: TACATACATTTGTGAATGTATGTA at -113 (score 7.9)
  acrA (b0463): acriflavine resistance protein A
  acrB (b0462): acriflavin resistance protein B
Operon acrR
  Site: TACATACATTCACAAATGTATGTA at -52 (score 7.3)
  acrR (b0464): acrAB operon repressor
